Compound: Hemigossypol
KEGG compound C09680

Properties
Formula: C15H16O4
Exact mass: 260.1049
Mol weight: 260.28

Classification
Lipids > PR  Prenol lipids > PR01 Isoprenoids > PR0103 C15 isoprenoids (sesquiterpenes) > PR010333 Cadinane sesquiterpenoids
Phytochemical compounds > Terpenoids > Sesquiterpenoids (C15) > Others

Cross-references
CAS: 40817-07-0
PubChem: 11870
ChEBI: 5654
LIPIDMAPS: LMPR0103330004
KNApSAcK: C00003143
J-GLOBAL: J18.881F
